# Pediculosis
KEGG disease H01054
Category: Parasitic infectious disease

Pediculosis is the result of infestation by Pediculus humanus capitis (head louse)  and Pediculus humanus corporis (body louse), sucking lice belonging to the family Pediculidae. Head louse is transmitted by close contact or by fomites such as combs. Transmission of body louse occurs mainly through contact with contaminated clothing or bedding. Body louse is major vectors of diseases such as epidemic typhus, trench fever, and relapsing fever.

Pathogens:
* Pediculus humanus capitis (head louse)
* Pediculus humanus corporis (body louse)

Drugs:
* Ivermectin
* Lindane
* Malathion
* Benzyl alcohol
* Abametapir
* Spinosad

Subgroups:
* Pediculosis capitis (Head lice infestation)
* Pediculosis corporis (Body lice infestation)

Classification:
* Human diseases in ICD-11 classification > 01 Certain infectious or parasitic diseases > Parasitic diseases > Infestations by ectoparasites > 1G00  Pediculosis
* Genome-based classification of infectious diseases > Parasitic infections (animals) > Infections caused by arthropods

Comment:
* Dichlorodiphenyltrichloroethane (DDT) [CPD:C04623] powder was the treatment of choice during World War II, but the lice began to show resistance to this pesticide during the 1950s.

Cross-references:
* ICD-11: 1G00
* ICD-10: B85
* MeSH: D010373

References:
* Ko CJ and Elston DM. Pediculosis. J Am Acad Dermatol 50:1-12; quiz 13-4 (2004) PMID:1693887
* Elgart ML. Pediculosis. Dermatol Clin 8:219-28 (1990) PMID:1693887
* Nutanson I et al. Pediculus humanus capitis: an update. Acta Dermatovenerol Alp Panonica Adriat 17:147-54, 156-7, 159 (2008)
* Bope ET and Kellerman RD. Conn's Current Therapy 2012 Saunders (2012)
